7alpha-Hydroxycholesterol (cpd02262) in ModelSEED biochemistry

formula C27H46O2, charge 0, mass 402.0; SMILES CC(C)CCC[C@@H](C)[C@H]1CC[C@H]2[C@@H]3[C@H](O)C=C4C[C@@H](O)CC[C@]4(C)[C@H]3CC[C@]12C; InChIKey OYXZMSRRJOYLLO-RVOWOUOISA-N

Synonyms: (3beta,7alpha)-cholest-5-ene-3,7-diol; 5-cholesten-3beta,7alpha-diol; 7-alpha-hydroxycholesterol; 7alpha-hydroxy-cholesterol; Cholest-5-ene-3beta,7alpha-diol; cholest-5-en-3beta,7alpha-diol; cholest-5-ene-3beta,7alpha-diol

KEGG C03594; MetaCyc CPD-266; ChEBI 17500; BiGG xol7a

Formed in:
- NADPH + O2 + H+ + Cholesterol => H2O + NADP + 7alpha-Hydroxycholesterol (rxn01067, EC 1.14.13.17)
- O2 + Cholesterol + Reduced flavin <=> H2O + H+ + 7alpha-Hydroxycholesterol + Flavin (rxn48116)
- O2 + Cholesterol + reduced [NADPH--hemoprotein reductase] <=> H2O + H+ + 7alpha-Hydroxycholesterol + oxidized [NADPH--hemoprotein reductase] (rxn49434)
- NADPH + H+ + 3beta-hydroxycholest-5-en-7-one <=> NADP + 7alpha-Hydroxycholesterol (rxn56587)
Consumed in:
- NAD + 7alpha-Hydroxycholesterol <=> NADH + H+ + 7alpha-Hydroxycholest-4-en-3-one (rxn02972, EC 1.1.1.181)
- NADP + 7alpha-Hydroxycholesterol <=> NADPH + H+ + 7alpha-Hydroxycholest-4-en-3-one (rxn02973, EC 1.1.1.181)
- O2 + 7alpha-Hydroxycholesterol + reduced [NADPH--hemoprotein reductase] <=> H2O + H+ + (24S)-Cholest-5-ene-3beta,7alpha,24-triol + oxidized [NADPH--hemoprotein reductase] (rxn52270)